Regulon: NrtR regulon
Species: Arthrobacter chlorophenolicus A6
Database: RegPrecise 3
Biological process: NAD biosynthesis
Effector: Adenosine diphosphate ribose
Regulator family: NrtR
Regulator locus tag: Achl_2298
Regulog: NrtR - Micrococcineae
Regulator type: Transcription factor
Regulation mode: repressor
Size: 5 genes in 1 operons
Method: comparative genomics reconstruction; positions are relative to the first gene's start codon

Regulated operons:
- nrtR-nadA-nadB-nadC-sufS. Site: TTTGAGTCAAGTTGACTATAA at -78 (score 5.5). Genes: nrtR (Achl_2298): Nudix-related transcriptional regulator NrtR; nadA (Achl_2297): Quinolinate synthetase (EC 4.1.99.-); nadB (Achl_2296): L-aspartate oxidase (EC 1.4.3.16); nadC (Achl_2295): Quinolinate phosphoribosyltransferase [decarboxylating] (EC 2.4.2.19); sufS (Achl_2294): Cysteine desulfurase (EC 2.8.1.7).
